Left side:
- S-nitrosoglutathione [S-nitrosoglutathione(1−)]: CHEBI:145544; formula C10H15N4O7S, charge -1; SMILES [NH3+][C@@H](CCC(=O)N[C@@H](CSN=O)C(=O)NCC(=O)[O-])C(=O)[O-]
- NADPH [NADPH(4−)]: CHEBI:57783; formula C21H26N7O17P3, charge -4; SMILES NC(=O)C1=CN([C@@H]2O[C@H](COP(=O)([O-])OP(=O)([O-])OC[C@H]3O[C@@H](n4cnc5c(N)ncnc54)[C@H](OP(=O)([O-])[O-])[C@@H]3O)[C@@H](O)[C@H]2O)C=CC1
- H(+) [hydron]: CHEBI:15378; formula H, charge 1; SMILES [H+]
Right side:
- S-(hydroxysulfenamide)glutathione [S-(hydroxysulfenamide)glutathione(1−)]: CHEBI:229723; formula C10H17N4O7S, charge -1; SMILES [NH3+][C@@H](CCC(=O)N[C@@H](CSNO)C(=O)NCC(=O)[O-])C(=O)[O-]
- NADP(+) [NADP(3−)]: CHEBI:58349; formula C21H25N7O17P3, charge -3; SMILES NC(=O)c1ccc[n+]([C@@H]2O[C@H](COP(=O)([O-])OP(=O)([O-])OC[C@H]3O[C@@H](n4cnc5c(N)ncnc54)[C@H](OP(=O)([O-])[O-])[C@@H]3O)[C@@H](O)[C@H]2O)c1
Reaction SMILES (left to right): [NH3+][C@@H](CCC(=O)N[C@@H](CSN=O)C(=O)NCC(=O)[O-])C(=O)[O-].NC(=O)C1=CN([C@@H]2O[C@H](COP(=O)([O-])OP(=O)([O-])OC[C@H]3O[C@@H](N4C=NC5=C4N=CN=C5N)[C@H](OP(=O)([O-])[O-])[C@@H]3O)[C@@H](O)[C@H]2O)C=CC1.[H+]>>[NH3+][C@@H](CCC(=O)N[C@@H](CSNO)C(=O)NCC(=O)[O-])C(=O)[O-].NC(=O)C1=CC=C[N+]([C@@H]2O[C@H](COP(=O)([O-])OP(=O)([O-])OC[C@H]3O[C@@H](N4C=NC5=C4N=CN=C5N)[C@H](OP(=O)([O-])[O-])[C@@H]3O)[C@@H](O)[C@H]2O)=C1
Status: approved, chemically balanced.

Enzymes curated in Swiss-Prot (20 proteins, 13 organisms):
- Bos taurus (Bovine): CBR1, Carbonyl reductase [NADPH] 1 (Q3SZD7; by similarity); AKR1A1, Aldo-keto reductase family 1 member A1 (Q3ZCJ2; experimental; PMID:31649033)
- Homo sapiens (Human): AKR1A1, Aldo-keto reductase family 1 member A1 (P14550; experimental; PMID:31649033); CBR1, Carbonyl reductase [NADPH] 1 (P16152; experimental; PMID:18826943)
- Mus musculus (Mouse): Cbr1, Carbonyl reductase [NADPH] 1 (P48758; by similarity); Akr1a1, Aldo-keto reductase family 1 member A1 (Q9JII6; experimental; PMID:31649033)
- Sus scrofa (Pig): AKR1A1, Aldo-keto reductase family 1 member A1 (P50578; by similarity); CBR1, Carbonyl reductase [NADPH] 1 (Q28960; experimental; PMID:1597188)
- Cricetulus griseus (Chinese hamster) (Cricetulus barabensis griseus): AKR1A1, Aldo-keto reductase family 1 member A1 (O70473; by similarity)
- Danio rerio (Zebrafish) (Brachydanio rerio): akr1a1b, Aldo-keto reductase family 1 member A1-B (Q568L5; by similarity); akr1a1a, Aldo-keto reductase family 1 member A1-A (Q6AZW2; by similarity)
- Gallus gallus (Chicken): AKR1A1, Aldo-keto reductase family 1 member A1 (Q5ZK84; by similarity)
- Macaca fascicularis (Crab-eating macaque) (Cynomolgus monkey): CBR1, Carbonyl reductase [NADPH] 1 (Q8MI29; by similarity)
- Oryctolagus cuniculus (Rabbit): CBR1, Carbonyl reductase [NADPH] 1 (P47844; by similarity)
- Pongo abelii (Sumatran orangutan) (Pongo pygmaeus abelii): AKR1A1, Aldo-keto reductase family 1 member A1 (Q5R5D5; by similarity); CBR1, Carbonyl reductase [NADPH] 1 (Q5RCU5; by similarity)
- Rattus norvegicus (Rat): Cbr1, Carbonyl reductase [NADPH] 1 (P47727; by similarity); Akr1a1, Aldo-keto reductase family 1 member A1 (P51635; by similarity)
- Xenopus laevis (African clawed frog): akr1a1, Aldo-keto reductase family 1 member A1 (Q6GMC7; by similarity)
- Xenopus tropicalis (Western clawed frog) (Silurana tropicalis): akr1a1, Aldo-keto reductase family 1 member A1 (Q28FD1; by similarity)

Literature: PMID:31649033, PMID:18826943

These participants make up RHEA:63500: S-nitrosoglutathione + NADPH + H(+) = S-(hydroxysulfenamide)glutathione + NADP(+)
Gene Ontology function: GO:0160163 S-nitrosoglutathione reductase (NADPH) activity
